Reaction: AM4N9 (cyclosporine) [side 1] = AM4N9 (cyclosporine) [side 2]
Mass and charge balanced. Transport between compartments.
Compounds:
- AM4N9 (cyclosporine) (MNXM744614; biggM:am4n9cs), C61H109N11O13, charge 0, SMILES C/C=C/CC(C)C(O)C1C(=O)NC(CC)C(=O)N(C)CC(=O)NC(CC(C)C)C(=O)NC(C(C)C)C(=O)N(C)C(CC(C)C)C(=O)NC(C)C(=O)NC(C)C(=O)N(C)C(CC(C)CO)C(=O)N(C)C(CC(C)C)C(=O)N(C)C(C(C)C)C(=O)N1C

The same reaction in each source database:
- BiGG: AM4N9 (cyclosporine) [cytosol] = AM4N9 (cyclosporine) [endoplasmic reticulum]
- BiGG: AM4N9 (cyclosporine) [extracellular] = AM4N9 (cyclosporine) [cytosol]
- BiGG: AM4N9 (cyclosporine) [model boundary] = AM4N9 (cyclosporine) [extracellular]

Names: Efflux of AM4N9-cyclosporine into hepatic vein; Exchange reaction for AM4N9-cyclosporine in hepatic vein

Source identifiers: BiGG AM4N9CSitr, BiGG AM4N9CStev, BiGG EX_am4n9cs_e
MetaNetX MNXR154629
